Organism: Homo sapiens

Receptors in cell-cell communication lists:
1. ITGB1 (Integrin beta-1): listed by CellTalkDB, Cellinker (via LIANA), ConnectomeDB2025, EMBRACE (via LIANA), Kirouac 2010 (via LIANA), LRdb, NicheNet v1, NicheNet v2, OmniPath ligrecextra, Ramilowski 2015, Raredon 2019, connectomeDB2020, iTALK; secreted ligand; literature supported; stimulation; Cell-cell adhesion; PMID 11751331, 12097820, 19057841, 1689216, 9235944, 19738201, 22623428
2. ITGB2 (Integrin beta-2): listed by CellTalkDB, Cellinker (via LIANA), ConnectomeDB2025, EMBRACE (via LIANA), HPMR (via LIANA), LRdb, NicheNet v1, NicheNet v2, OmniPath ligrecextra, Ramilowski 2015, Raredon 2019, connectomeDB2020, iTALK; secreted ligand; literature supported; stimulation; Cell-cell adhesion; PMID 10438935
3. ITGAD (Integrin alpha-D): listed by CellTalkDB, Cellinker (via LIANA), ConnectomeDB2025, HPMR (via LIANA), LRdb, NicheNet v1, NicheNet v2, OmniPath ligrecextra, Ramilowski 2015, connectomeDB2020, iTALK; secreted ligand; literature supported; stimulation; PMID 10438935
4. ITGB7 (Integrin beta-7): listed by CellTalkDB, Cellinker (via LIANA), ConnectomeDB2025, EMBRACE (via LIANA), LRdb, NicheNet v1, NicheNet v2, OmniPath ligrecextra, Ramilowski 2015, connectomeDB2020, iTALK; secreted ligand; literature supported; PMID 12682249, 29789438, 7687523
5. ITGA4 (Integrin alpha-4): listed by CellTalkDB, ConnectomeDB2025, EMBRACE (via LIANA), LRdb, NicheNet v1, NicheNet v2, OmniPath ligrecextra, Ramilowski 2015, connectomeDB2020, iTALK; secreted ligand; literature supported; stimulation; PMID 11751331, 29789438, 9235944, 22623428, 19738201
6. ITGA9 (Integrin alpha-9): listed by CellTalkDB, ConnectomeDB2025, EMBRACE (via LIANA), LRdb, NicheNet v1, NicheNet v2, OmniPath ligrecextra, Ramilowski 2015, connectomeDB2020, iTALK; secreted ligand; putative; predicted; PMID 10926928, 10209034
7. EZR (Ezrin): listed by CellTalkDB, Cellinker (via LIANA), LRdb, NicheNet v2; PMID 12082081
8. MSN (Moesin): listed by CellTalkDB, Cellinker (via LIANA), LRdb, NicheNet v2; PMID 12082081
9. ITGA4+ITGB1: listed by Baccin 2019 (via LIANA), ICELLNET (via LIANA), LIANA consensus
10. ITGA4+ITGB7: listed by Baccin 2019 (via LIANA), ICELLNET (via LIANA), LIANA consensus
11. ITGA9+ITGB1: listed by Baccin 2019 (via LIANA), ICELLNET (via LIANA), LIANA consensus
12. ITGAD+ITGB2: listed by Baccin 2019 (via LIANA), CellChatDB v2, LIANA consensus; VCAM signalling; cell-cell contact; PMID 9525279
13. ITGB1+ITGA4: listed by CellPhoneDB v5, ICELLNET v2; Adhesion by VCAM; ligand-receptor; Cell adhesion; PMID 15263094
14. ITGB1+ITGA9: listed by CellPhoneDB v5, ICELLNET v2; Adhesion by VCAM; ligand-receptor; Cell adhesion; PMID 10209034
15. ITGB2+ITGAD: listed by CellPhoneDB v5, ICELLNET v2; Adhesion by VCAM; ligand-receptor; Cell adhesion; PMID 16943205
16. ITGB7+ITGA4: listed by CellPhoneDB v5, ICELLNET v2; Adhesion by VCAM; ligand-receptor; Cell adhesion; PMID 20118278
17. FAS (Tumor necrosis factor receptor superfamily member 6): listed by NicheNet v1; predicted
18. GP1BB (Platelet glycoprotein Ib beta chain): listed by NicheNet v1; predicted
19. IGF2R (Cation-independent mannose-6-phosphate receptor): listed by NicheNet v1; predicted
20. ITGA5 (Integrin alpha-5): listed by NicheNet v1; predicted
21. ITGB2+ITGAM: listed by ICELLNET v2; Cell adhesion; PMID 6943205
22. ITGB7+[this ligand]: listed by Cellinker (via LIANA)
23. RPSA (Small ribosomal subunit protein uS2): listed by NicheNet v1; predicted
24. TFRC (Transferrin receptor protein 1): listed by NicheNet v1; predicted

Ligand: VCAM1
Protein name: Vascular cell adhesion protein 1